MNXR102074: Na+/K+ Exchanging ATPase

Reaction: H(+) [side 1] + Na(+) [side 2] + ADP [side 1] + K(+) [side 1] + phosphate [side 1] = Na(+) [side 1] + ATP [side 1] + K(+) [side 2] + H2O [side 1]
Mass and charge balanced. Transport between compartments.
Compounds:
- H(+) (MNXM1; mnx:PROTON), H, charge 1, SMILES [H+]
- Na(+) (MNXM27; chebi:29101), Na, charge 1, SMILES [Na+]
- ADP (MNXM40333; chebi:456216), C10H12N5O10P2, charge -3, SMILES NC1=NC=NC2=C1N=CN2[C@@H]1O[C@H](COP(=O)([O-])OP(=O)([O-])[O-])[C@@H](O)[C@H]1O
- K(+) (MNXM95; chebi:29103), K, charge 1, SMILES [K+]
- phosphate (MNXM9; chebi:43474), HO4P, charge -2, SMILES [H]OP(=O)([O-])[O-]
- ATP (MNXM3; chebi:30616), C10H12N5O13P3, charge -4, SMILES NC1=NC=NC2=C1N=CN2[C@@H]1O[C@H](COP(=O)([O-])OP(=O)([O-])OP(=O)([O-])[O-])[C@@H](O)[C@H]1O
- H2O (WATER; mnx:WATER), H2O, charge 0, SMILES [H]O[H]
EC numbers: 3.6.3.9 (Transferred entry: 7.2.2.13)

The same reaction in each source database:
- BiGG NaKt_1 (Na+/K+ Exchanging ATPase): ADP C10H12N5O10P2 [cytosol] + H+ [cytosol] + Potassium [cytosol] + Phosphate [cytosol] + Sodium [extracellular] = ATP C10H12N5O13P3 [cytosol] + H2O H2O [cytosol] + Sodium [cytosol] + Potassium [extracellular]
- ModelSEED rxn10578 (Na+/K+-exchanging ATPase; NaKt): H2O [inside] + ATP [inside] + K+ [outside] + Na+ [inside] = ADP [inside] + Phosphate [inside] + H+ [inside] + K+ [inside] + Na+ [outside]
- VMH NaKt: Water [cytosol] + ATP [cytosol] + Sodium [cytosol] + potassium [extracellular] => h [cytosol] + ADP [cytosol] + hydrogenphosphate [cytosol] + Sodium [extracellular] + potassium [cytosol]
